neurotensin 69L
Homo sapiens, Comparative Toxicogenomics Database, MeSH C407426

Neurotensin 69L binds to protein:
- NTSR1, NTSR2 (PMID 19874804)
